A KEGG ortholog group

## Functional classification
KEGG Orthology (KO) > Not Included in Pathway or Brite > Unclassified: genetic information processing > Viral proteins

This ortholog is Haloferacalesvirus HNH endonuclease.
KEGG ortholog K27434
